SCNM1 (Homo sapiens): relations recorded in Comparative Toxicogenomics Database
Pathway Commons computed the links between genes from records about chemicals. Many just mean that two genes share a chemical or a treatment in the cited papers.

SCNM1 is affected by Arsenic [PMID 25304211]; CGP 52608 [PMID 28238834]; Copper [PMID 24690739]; FR900359 [PMID 37730182]; Salinomycin [PMID 19682730]; aristolochic acid A [PMID 33212167]; benzo[a]pyrene [PMID 27901495]; copper(II) sulfate [PMID 19549813]; cyclosporin A [PMID 25562108]; disulfiram [PMID 24690739]; doxorubicin [PMID 29803840]; ethanol [PMID 29432896]; menadione [PMID 20044591]; methyl methanesulfonate [PMID 23649840].
SCNM1 is in a complex with RORA.